Organism: Pelagibacter ubique (strain HTCC1062)

Sub-pathway: pyridoxal 5'-phosphate from pyridoxamine 5'-phosphate
Step 1 of 1: Pyridoxine/pyridoxamine 5'-phosphate oxidase, gene pdxH (SAR11_0613), UniProt Q4FN05, EC 1.4.3.5
  pyridoxamine 5'-phosphate + O2 + H2O = pyridoxal 5'-phosphate + H2O2 + NH4(+) [RHEA:15817]
  pyridoxine 5'-phosphate + O2 = pyridoxal 5'-phosphate + H2O2 [RHEA:15149]
  Cofactors: FMN
  Evidence for the pathway: by sequence model

Sub-pathway: pyridoxal 5'-phosphate from pyridoxine 5'-phosphate
Step 1 of 1: Pyridoxine/pyridoxamine 5'-phosphate oxidase, gene pdxH (SAR11_0613), UniProt Q4FN05, EC 1.4.3.5
  pyridoxamine 5'-phosphate + O2 + H2O = pyridoxal 5'-phosphate + H2O2 + NH4(+) [RHEA:15817]
  pyridoxine 5'-phosphate + O2 = pyridoxal 5'-phosphate + H2O2 [RHEA:15149]
  Cofactors: FMN
  Evidence for the pathway: by sequence model

Pathway: pyridoxal 5'-phosphate salvage (cofactor metabolism) in Pelagibacter ubique (strain HTCC1062).
